Pathway: 2-deoxy-D-ribose 1-phosphate degradation
Organism: Exiguobacterium artemiae (strain DSM 17290 / CCUG 55495 / CIP 109462 / JCM 13490 / 255-15) (Exiguobacterium sibiricum)

Class: Carbohydrate degradation

Sub-pathway: D-glyceraldehyde 3-phosphate and acetaldehyde from 2-deoxy-alpha-D-ribose 1-phosphate
Step 1 of 2: Phosphopentomutase, gene deoB (Exig_1002), UniProt B1YM95, EC 5.4.2.7
  2-deoxy-alpha-D-ribose 1-phosphate = 2-deoxy-D-ribose 5-phosphate [RHEA:27658]
  alpha-D-ribose 1-phosphate = D-ribose 5-phosphate [RHEA:18793]
  Cofactors: Mn(2+)
  Location: Cytoplasm
  Evidence for the pathway: by sequence model
Step 2 of 2: Deoxyribose-phosphate aldolase, gene deoC (Exig_0789), UniProt B1YKT7, EC 4.1.2.4
  2-deoxy-D-ribose 5-phosphate = D-glyceraldehyde 3-phosphate + acetaldehyde [RHEA:12821]
  Location: Cytoplasm
  Evidence for the pathway: by sequence model
